Pathway figure: Periostin: An Emerging Molecule With a Potential Role in Spinal Degenerative Diseases
Paper: Periostin: An Emerging Molecule With a Potential Role in Spinal Degenerative Diseases. Daxue Zhu, et al. Front Med (Lausanne). 2021;8:694800. PMC8430223, F3
Text mining of the figure suggests these Homo sapiens genes: POSTN, ATF4, EIF2A

Caption: POSTN induces osteoblast differentiation, survival, and apoptosis. (1) Upon treatment with recombinant POSTN, the expression of semaphorin 3A is increased and promotes the activation and differentiation of osteoblasts through the Wnt/β-catenin signaling pathway. (2) The intensity of osteoclast apoptosis signals is weakened by POSTN expression through the TGF-β signaling pathway under a high level of mechanical stress. (3) The expression of the autophagy-related protein beclin 1 in osteoblasts is increased after Postn silencing. (4) The expression of the proteins RUNX2 and RANKL is significantly reduced after Postn gene silencing through the activation of the NF-κB signaling pathway. (5) Osteoblast apoptosis is induced by melatonin through the activation of the ERS-eIF2α-ATF4 pathway; subsequently, the cascade effects of CHOP, caspase 3, and JNK are triggered to promote apoptosis. POSTN overexpression can inhibit the eIF2α-ATF4 pathway by suppressing the PERK pathway to protect osteoblasts from apoptosis.
